Target: NIMA related kinase 2
Class: enzyme
Family: NIMA (never in mitosis gene a)- related kinase (NEK) family
Genes: human NEK2; mouse Nek2; rat Nek2

Ligands:
- GSK579289A (inhibitor, inhibition; pIC50 7.7; human; PMID 19237286)
- compound 2 [PMID: 21627121] (inhibitor, inhibition; pIC50 8.2; human; PMID 21627121)
- compound 31 [PMID: 20936789] (inhibitor, inhibition; pIC50 6.6; human; PMID 20936789)